Lipoprotein biosynthesis (diacylglyceryl transfer) in Wolbachia sp. subsp. Drosophila simulans (strain wRi)

Class: Protein modification

Member: Phosphatidylglycerol--prolipoprotein diacylglyceryl transferase, gene lgt (WRi_006110), UniProt C0R393, EC 2.5.1.145
  L-cysteinyl-[prolipoprotein] + a 1,2-diacyl-sn-glycero-3-phospho-(1'-sn-glycerol) = an S-1,2-diacyl-sn-glyceryl-L-cysteinyl-[prolipoprotein] + sn-glycerol 1-phosphate + H(+) [RHEA:56712]
  Location: Cell membrane; Multi-pass membrane protein
  Function: Catalyzes the transfer of the diacylglyceryl group from phosphatidylglycerol to the sulfhydryl group of the N-terminal cysteine of a prolipoprotein, the first step in the formation of mature lipoproteins.
  Evidence for the pathway: by sequence model
